EC 2.3.1.255: N-terminal amino-acid Nalpha-acetyltransferase NatA (BRENDA) (part 3 of 4)
Reaction: acetyl-CoA + an N-terminal-glycyl-[protein] = an N-terminal-Nalpha-acetyl-glycyl-[protein] + CoA

Protein in Saccharomyces cerevisiae: studied in [Polevoda 2003, Gautschi 2003, Geissenhoener 2004, Pezza 2009, Perrot 2008, Eiyama 2015, Wan 2013, Park 1992, Mullen 1989]; ARD1 (P07347), NAT1 (P12945) (subunits Naa10 and Naa15 of enzmye complex NatA) [Lee 2018]; ARD1 (P07347), NAT1 (P12945) (NatA subunits ARD1 and Nat1) [Lyon 2019]; ARD1 (P07347), NAT1 (P12945) (P07347 i.e. subunit Ard1, P12945 i.e. subunit Nat1) [Guzman 2023]
Natural substrates and products in Saccharomyces cerevisiae: acetyl-CoA + peptide -> CoA + Nalpha-acetylpeptide (NatA acetylation is important for function of a set of proteins involved in general groth control) [Polevoda 2003]; acetyl-CoA + Orc1p -> CoA + Nalpha-acetyl-[Orc1p] (Orc1p is the large subunit of the origin recognition complex, ORC. Mechanism for modulating chromaffin function) [Geissenhoener 2004]; acetyl-CoA + silencing facor Sir3p -> CoA + Nalpha-acetyl-[silencing factor Sir3p] (mechanism for modulating chromaffin function) [Geissenhoener 2004]; acetyl-CoA + peptide -> Nalpha-acetylpeptide + CoA [Pezza 2009, Perrot 2008]; acetyl-CoA + [histone 2B] -> an N-terminal-Nalpha-acetyl-[histone 2B] + CoA [Mullen 1989]; acetyl-CoA + [iso-1-cytochrome c] -> an N-terminal-Nalpha-acetyl-[iso-1-cytochrome c] + CoA [Mullen 1989]
Substrates and products in Saccharomyces cerevisiae: acetyl-CoA + peptide -> CoA + Nalpha-acetylpeptide (acetylates N-terminal Ser, Ala, Gly or Thr residues) [Polevoda 2003]; acetyl-CoA + Orc1p -> CoA + Nalpha-acetyl-[Orc1p] [Geissenhoener 2004]; acetyl-CoA + silencing facor Sir3p -> CoA + Nalpha-acetyl-[silencing factor Sir3p] [Geissenhoener 2004]; acetyl-CoA + CAP2 -> ? [Perrot 2008]; acetyl-CoA + GRX3 -> ? [Perrot 2008]; acetyl-CoA + NTF2 -> ? [Perrot 2008]; acetyl-CoA + PDC5 -> ? [Perrot 2008]; acetyl-CoA + PIL1 -> ? [Perrot 2008]; acetyl-CoA + POL30 -> ? [Perrot 2008]; acetyl-CoA + RAD23 -> ? [Perrot 2008]; acetyl-CoA + RPS12 -> ? [Perrot 2008]; acetyl-CoA + RUP2 -> ? [Perrot 2008]; acetyl-CoA + SMI1 -> ? [Perrot 2008]; acetyl-CoA + SNZ2/3 -> ? [Perrot 2008]; acetyl-CoA + THI20 -> ? [Perrot 2008]; acetyl-CoA + THI22 -> ? [Perrot 2008]; acetyl-CoA + THI4 -> ? [Perrot 2008]; acetyl-CoA + THI6 -> ? [Perrot 2008]; acetyl-CoA + TIF6 -> ? [Perrot 2008]; acetyl-CoA + VMA6 -> ? [Perrot 2008]; acetyl-CoA + ZPS1 -> ? [Perrot 2008]; both proteins ARD1 and NAT1 are required for the N-terminal acetyltransferase activity of the ARD1-NAT1 complex [Park 1992]; typical NatA (Naa10) substrates all start with small amino acids (alanine, serine, threonine, or valine) after excision of methionine. N-terminal acetylation (NTA) is an irreversible protein modification [Lyon 2019]
Cofactors in Saccharomyces cerevisiae: acetyl-CoA [Pezza 2009, Perrot 2008, Lyon 2019]
Function in Saccharomyces cerevisiae: physiological function (the enzyme is involved in ribosome synthesis. Optimal NatA function is important to the cooperative function of Brx1 with Ebp2 in 60S ribosomal subunit biogenesis) [Wan 2013]; metabolism (NAT1 and ARD1 proteins function together to catalyze the N-terminal acetylation of a subset of yeast proteins) [Mullen 1989]; malfunction (mutation ard1::HIS3 leads to a defect in transcription of a-specific genes, but permits expression of the information resident at HML. The mutant shows a phenotypes with reduced viability and sensitivity to heat shock and salt, it fails to enter stationay phase, it shows a lack of glycogen accumulation, a sporulation defect, poor mating, and fails to undergo meiosis. The mutant nat1-5::LEU;ard1 is inable to sporulate, has slow growth, reduced mating, inhibited sporulation, and impaired resistance to heat shock. It fails G1 arrest, shows a partial depression of HML, and fails to accumulate storage. yNaa10 deficiency leads to a growth defect, sensitivity to caffeine and cycloheximide, impaired resistance to heat shock, and decreased mating efficiency) [Lee 2018]; physiological function (Naa10 is crucial for cell growth and sporulation) [Lee 2018]; evolution (there are seven known NAT types (NatA through NatG), each composed of one or more specific subunits and having specific substrates defined by the very first amino acid residue (serine, alanine, etc.)) [Lyon 2019]; malfunction (mutations in the X-linked gene NAA10 cause Ogden Syndrome (also known as NAA10-related syndrome), which affects numerous aspects of development. Wide-ranging developmental defects are observed in humans with mutations in NAA10 and NAA15) [Lyon 2019]; metabolism (the enzyme is involved in the co-translational N-terminal protein modification process, overview) [Lyon 2019]; the NatA enzyme complex is composed of the subunits Naa10 and Naa15. ScNaa15 has a high degree of structural conservation with SpNaa15 and hNaa15 structures, and ScNaa10 is similarly and completely locked into a cradle by the surrounding Naa15 helices. ScNaa50 has a robust interaction with ScNatA that is maintained even in high salt concentrations (1 M NaCl) [Lyon 2019]; physiological function (N-terminal acetylation (NTA) is among the most widespread co-translational modifications found in eukaryotic proteins. NTA is carried out by N-terminal acetyltransferases (NATs), which catalyze the transfer of an acetyl moiety from acetyl coenzyme A to the N-terminal amino group of the nascent polypeptides as they emerge from the ribosome. NTA is an irreversible protein modification) [Lyon 2019]
Function in Saccharomyces cerevisiae: physiological function (deletion of subunit Naa10 disrupts the NatA complex formation resulting in degradation of subunits Naa15 and Naa50. Some members of the Arg/N-end rule and ubiquitin-fusion degradation pathways UBR1, UFD4, UFD2, NTA1, and TOM1 together with the proteasome and autophagy markers such as ATG1, ATG20, ATG11, and PEP4 are upregulated in the deletion mutant. Cytosolic and mitochondrial ribosomal proteins from the small and large subunit as well as mitochondrial proteins related to the electron transport chain are downregulated. The turnover rate of ribosomal proteins is increased in exponentially growing mutant cells) [Guzman 2023]
Localisation in Saccharomyces cerevisiae: ribosome [Gautschi 2003, Perrot 2008]; cytosol [Lyon 2019]; ribosome (near to) [Lyon 2019]
Variants in Saccharomyces cerevisiae: mutation ard1::HIS3 is caused by inserting a Barn HI fragment containinng the HIS3 gene into the Barn HI site of plasmid YCpE18 that lies within the functional sequence of ARD1. Genes nat1/ard1 double mutant nat1-5::LEU;ard1 is generated by mating of nat1 and ard1 single mutants, the single mutants of nat1 (Naa15) and ard1 (Naa10) display identical phenotypes, no additional phenotypes are found in the double mutant. Recombinant expression of the S37P mutant of human Naa10 in a NatA-defective yeast strain, the hNaa10 expressing mutant strain shows a lack of proper complex formation with hNaa15 and reduced in vitro catalytic activity, a decrease of Nt-acetylome and an increase in the Hsp70 family proteins [Lee 2018]; S39P (site-directed mutagenesis, the mutation does not cause a phenotype) [Lee 2018]
Subunits in Saccharomyces cerevisiae: x * 27000 (Ard1p) + x * 99000 (Nat1p), Ard1p is the catalytic subunit, Nat1p is the auxiliary subunit [Polevoda 2003]; x * 27000, Ard1p, SDS-PAGE [Gautschi 2003]; consists of the subunits Nat1p, Ard1p, and Nat5p [Geissenhoener 2004]; heterotrimer [Pezza 2009]; heterotrimer (Nat1p, Nat5p and a catalytic subunit, Ard1p) [Perrot 2008]; the NatA enzyme complex is composed of the subunits Naa10 and Naa15 [Lyon 2019]
Molecular weight in Saccharomyces cerevisiae: 27000 Da (x * 27000 (Ard1p) + x * 99000 (Nat1p), Ard1p is the catalytic subunit, Nat1p is the auxiliary subunit) [Polevoda 2003]; 99000 Da (x * 27000 (Ard1p) + x * 99000 (Nat1p), Ard1p is the catalytic subunit, Nat1p is the auxiliary subunit) [Polevoda 2003]; 27000 Da [Gautschi 2003]
Cloning in Saccharomyces cerevisiae: genes NAA10 and NAA15, recombinant enzyme complex NatA expression in Spodoptera frugiperda SF9 cells via transfection using the baculovirus system [Lyon 2019]
Purification in Saccharomyces cerevisiae: Resource Q column chromatography, Mono Q column chromatography, and Superdex 200 gel filtration [Gautschi 2003]
Names used in Saccharomyces cerevisiae: NatA [Polevoda 2003, Gautschi 2003, Geissenhoener 2004, Eiyama 2015, Wan 2013, Lyon 2019, Guzman 2023]; ARD1p (catalytic subunit) [Gautschi 2003]; NatA acetyltransferase [Pezza 2009, Perrot 2008]; ARD1 [Eiyama 2015, Park 1992, Mullen 1989, Lee 2018, Lyon 2019, Guzman 2023]; NAT1 [Eiyama 2015, Mullen 1989, Lee 2018, Lyon 2019, Guzman 2023]; N-terminal protein acetyltransferase [Park 1992]; NAT1 (gene name for the catalytic subunit of the enzyme) [Park 1992]; yNaa10 [Lee 2018]; yNaa15 [Lee 2018]; NAA10 [Lyon 2019]; NAA15 [Lyon 2019]; SCNaa15 [Lyon 2019]; ScNatA [Lyon 2019]; NAA10 (catalytic subunit) [Guzman 2023]; NAA15 (auxiliary subunit) [Guzman 2023]; Naa50 (auxiliary subunit) [Guzman 2023]

Protein in Mycobacterium tuberculosis: rimI (I6YG32) [Hou 2019, Pathak 2016]
Substrates and products in Mycobacterium tuberculosis: acetyl-CoA + N-terminal L-alanyl-[Arg-Tyr-Phe-Arg-Arg] -> CoA + H+ + N-terminal Nalpha-acetyl-L-alanyl-[Arg-Tyr-Phe-Arg-Arg] [Hou 2019]; the bifunctional enzyme RimI exhibits activity of EC 2.3.1.255 (NatA) and EC 2.3.1.258 (NatE). RimIMtb acetylates DP9 (NatE substrate) 18fold better than DPC (NatA substrate) [Hou 2019]; acetyl-CoA + N-terminal L-alanyl-[KVNIK] => CoA + H+ + N-terminal Nalpha-acetyl-L-alanyl-[KVNIK] (DP7 peptide (AKVNIK) is a substrate of NatA and is derived from the protein endoded by groES/Rv3418c (Mtb), a neighboring non-ribosomal protein) [Pathak 2016]; acetyl-CoA + N-terminal L-alanyl-[RYFRR] => CoA + H+ + N-terminal Nalpha-acetyl-L-alanyl-[RYFRR] (DPC peptide (ARYFRR) is a substrate of NatA and is derived from the sequence of S18 RNA protein rpsRS18 of Salmonella typhimurium) [Pathak 2016]; acetyl-CoA + N-terminal L-seryl-[KLIEY] => CoA + H+ + N-terminal Nalpha-acetyl-L-seryl-[KLIEY] (DP6 peptide (SKLIEY) is a substrate of NatA and is derived from the protein endoded by tsaE/Rv3422c (Mtb), a neighboring non-ribosomal protein) [Pathak 2016]; acetyl-CoA + N-terminal L-seryl-[RVQIS] => CoA + H+ + N-terminal Nalpha-acetyl-L-seryl-[RVQIS] (DP4 peptide (SRVQIS) is a substrate of NatA and is derived from the protein endoded by tsaB/Rv3421c (Mtb), a neighboring non-ribosomal protein) [Pathak 2016]; analysis of substrate preference of RimIMtb: substrate peptide DPC (NatA substrate) is custom synthesized with single residue modifications at its N-terminus to represent substrate specificities of NatE (DP9), NatB (DP10), NatC (DP11), and substrate Leu (DP8) and tested, all the peptides are modified by RimIMtb, substrates and sequences, detailed overview. RimIMtb acetylates N-terminus of ribosomal proteins and of neighboring non-ribosomal proteins. The NatB substrate peptide MERYFRR is a poor substrate for RimI. RimIMtb does acetylate peptides representing N-terminus of GroES, GroEL1, and TsaD proteins, in vitro. Significant specific activity of RimIMtb is observed against peptide representing N-terminus of GroES [Pathak 2016]
Cofactors in Mycobacterium tuberculosis: acetyl-CoA [Hou 2019, Pathak 2016]
KM in Mycobacterium tuberculosis: kinetic analysis of wild-type enzyme and enzyme mutant MtRimIC21A4-153 [Hou 2019]
Specific activity in Mycobacterium tuberculosis: 600 µmol/min/mg (about, purified recombinant RimI, NatA substrate N-terminal L-alanyl-[RYFRR], pH 8.0, 25°C) [Pathak 2016]
Function in Mycobacterium tuberculosis: evolution (RimI belongs to the general control non-repressible (GCN5)-related N-acetyltransferase (GNAT) family that carries a conserved Q/RxxGxG/A Ac-CoA-binding motif) [Hou 2019]; structure modeling and molecular docking of RimI, docking of the structure model of MtRimI-Ala-Arg-Tyr-Phe-Arg-Arg (ARYFRR) complex using the crystal structure of the RimI and bisubstrate from Salmonella typhimurium strain LT2 (PDB 2CNM) as template, overview. Structure comparison of wild-type MtRimI and mutant MtRimIC21A4-153 [Hou 2019]; physiological function (RimI, an Nalpha-acetyltransferase in Mycobacterium tuberculosis, is responsible for the acetylation of the alpha-amino group of the N-terminal residue in the ribosomal protein S18. Protein acetylation may be correlated with the pathogenesis of tuberculosis) [Hou 2019]; physiological function (Nalpha-acetylation is a naturally occurring irreversible modification of N-termini of proteins catalyzed by Nalpha-acetyltransferases (NATs)) [Pathak 2016]
Variants in Mycobacterium tuberculosis: generation of mutants MtRimI4-158, MtRimI1-153, MtRimI4-153, MtRimIC21A, and of the final construct MtRimIC21A4-153, MtRimIC21A4-153 has almost identical enzymatic activity compared to MtRimI, indicating insignificant influence of the recombinant variations on enzymatic functions. The 2D 1H-15N heteronuclear single quantum coherence spectrum of tRimIC21A4-153 exhibits wider chemical shift dispersion and favorable peak isolation, indicating that MtRimIC21A4-153 is amendable for further structural determination. Moreover, bio-layer interferometry experiments show that MtRimIC21A4-153 possesses similar micromolar affinity to full-length MtRimI for binding the hexapeptide substrate Ala-Arg-Tyr-Phe-Arg-Arg. Structure comparison of wild-type MtRimI and mutant MtRimIC21A4-153 [Hou 2019]
Subunits in Mycobacterium tuberculosis: secondary structure prediction of MtRimI, overview [Hou 2019]
pH optimum in Mycobacterium tuberculosis: 7.5 (assay at) [Hou 2019]; 8 (assay at) [Pathak 2016]
Temperature optimum in Mycobacterium tuberculosis: 25 °C (assay at) [Hou 2019, Pathak 2016]
Cloning in Mycobacterium tuberculosis: gene rimI, recombinant expression of His-tagged enzyme in Escherichia coli strain BL21(DE3) [Hou 2019]; gene Rv3420c or rimI, recombinant expression of C-terminally His6-tagged enzyme in Escherichia coli [Pathak 2016]
Purification in Mycobacterium tuberculosis: recombinant His-tagged enzyme from Escherichia coli strain BL21(DE3) by nickel affinity chromatography and gel filtration [Hou 2019]; recombinant C-terminally His6-tagged enzyme RimI from Escherichia coli by nickel affinity and gel filtration [Pathak 2016]
Names used in Mycobacterium tuberculosis: MtRimI [Hou 2019]; Nalpha-acetyltransferase [Hou 2019, Pathak 2016]; RimI [Hou 2019, Pathak 2016]; RimI acetyltransferase [Hou 2019, Pathak 2016]; NatA [Pathak 2016]; Rv3420c [Pathak 2016]

Protein in Danio rerio: naa10 (Q7T3B8) [Ree 2015, Lee 2018]
Natural substrates and products in Danio rerio: acetyl-CoA + DDDIAAL -> CoA + N-acetyl-DDDIAAL [Ree 2015]; acetyl-CoA + EEEIAAL -> CoA + N-acetyl-EEEIAAL (best substrate) [Ree 2015]; acetyl-CoA + MLGPEGG -> CoA + N-acetyl-MLGPEGG (poor substrate) [Ree 2015]; acetyl-CoA + SESSSKS -> CoA + N-acetyl-SESSSKS [Ree 2015]
Substrates and products in Danio rerio: acetyl-CoA + DDDIAALRWGRPVGRRRRPVRVYP -> CoA + Nalpha-acetyl-DDDIAALRWGRPVGRRRRPVRVYP [Ree 2015]; acetyl-CoA + EEEIAALRWGRPVGRRRRPVRVYP -> CoA + Nalpha-acetyl-EEEIAALRWGRPVGRRRRPVRVYP [Ree 2015]; acetyl-CoA + MLGPEGGRWGRPVGRRRRPVRVYP -> CoA + Nalpha-acetyl-MLGPEGGRWGRPVGRRRRPVRVYP [Ree 2015]; acetyl-CoA + SESSSKSRWGRPVGRRRRPVRVYP -> CoA + Nalpha-acetyl-SESSSKSRWGRPVGRRRRPVRVYP [Ree 2015]; N-terminal EEEI is acetylated 3fold more than the DDDI substrate, which again is preferred almost 2fold to SESS, the canonical NatA substrate [Ree 2015]; enzyme zNaa10 has a predicted N-terminal activity with identical substrate specificity to human Naa10 in vitro [Lee 2018]
Function in Danio rerio: malfunction (naa10 morphants display increased lethality, growth retardation and developmental abnormalities like bent axis, abnormal eyes and bent tails) [Ree 2015]; physiological function (the enzyme is essential for normal development and viability of zebrafish) [Ree 2015]; malfunction (enzyme knockdown causes a phenotype with lethality, growth retardation, bent axis and tails, abnormal eyes, and less pigmentation) [Lee 2018]
Source tissue in Danio rerio: brain (strong expression) [Ree 2015]; eye (strong expression) [Ree 2015]; larva [Ree 2015]; ubiquitous expression with especially strong staining in brain and eye [Ree 2015]
Variants in Danio rerio: generation of mutant naa10MO by morpholino-based knockdown [Lee 2018]
Cloning in Danio rerio: expressed in Escherichia coli BL21 cells [Ree 2015]
Purification in Danio rerio: HisTrap column chromatography and Superdex 75 gel filtration [Ree 2015]
Names used in Danio rerio: ARD homolog a [Ree 2015]; ARD1 [Ree 2015, Lee 2018]; NAA10 [Ree 2015, Lee 2018]; Nalpha-acetyltransferase 10 [Ree 2015]; N-alpha-acetyltransferase 10 [Lee 2018]; zNaa10 [Lee 2018]

Protein in Saccharolobus solfataricus: ard1 (Q980R9) [Chang 2015]
Substrates and products in Saccharolobus solfataricus: acetyl-CoA + AAKKRG -> CoA + N-acetyl-AAKKRG [Chang 2015]; acetyl-CoA + MEEKVG -> CoA + N-acetyl-MEEKVG [Chang 2015]; acetyl-CoA + SSGTPT -> CoA + N-acetyl-SSGTPT [Chang 2015]
KM in Saccharolobus solfataricus: 0.196 mM for acetyl-CoA (mutant enzyme T105A, at pH 8.0 and 65°C) [Chang 2015]; 0.279 mM for acetyl-CoA (mutant enzyme R132A, at pH 8.0 and 65°C) [Chang 2015]; 0.467 mM for acetyl-CoA (mutant enzyme R100A, at pH 8.0 and 65°C) [Chang 2015]; 0.6717 mM for acetyl-CoA (wild type enzyme, at pH 8.0 and 65°C) [Chang 2015]
kcat in Saccharolobus solfataricus: 0.48 s-1 for acetyl-CoA (mutant enzyme R100A, at pH 8.0 and 65°C) [Chang 2015]; 0.56 s-1 for acetyl-CoA (mutant enzyme R132A, at pH 8.0 and 65°C) [Chang 2015]; 0.56 s-1 for acetyl-CoA (wild type enzyme, at pH 8.0 and 65°C) [Chang 2015]; 0.58 s-1 for acetyl-CoA (mutant enzyme T105A, at pH 8.0 and 65°C) [Chang 2015]
kcat/KM in Saccharolobus solfataricus: 1.03 mM-1 s-1 for acetyl-CoA (mutant enzyme R100A, at pH 8.0 and 65°C) [Chang 2015]; 2.05 mM-1 s-1 for acetyl-CoA (mutant enzyme R132A, at pH 8.0 and 65°C) [Chang 2015]; 2.97 mM-1 s-1 for acetyl-CoA (mutant enzyme T105A, at pH 8.0 and 65°C) [Chang 2015]; 8.37 mM-1 s-1 for acetyl-CoA (wild type enzyme, at pH 8.0 and 65°C) [Chang 2015]
Variants in Saccharolobus solfataricus: N132A (the mutant shows 4.5fold increase in Km, with no significant difference in kcat compared to the wild type enzyme) [Chang 2015]; R100A (the mutant shows 7fold increase in Km, with no significant difference in kcat compared to the wild type enzyme) [Chang 2015]; T105A (the mutant shows 3fold increase in Km, with no significant difference in kcat compared to the wild type enzyme) [Chang 2015]
Crystal structure in Saccharolobus solfataricus: in complex with CoA and with CoA/peptide, sitting drop vapor diffusion method, using 30% (w/v) PEG 4,000, 0.1 M sodium acetate trihydrate, pH 4.6, and 0.2 M (NH4)2SO4 or 5% (w/v) PEG 4,000, 0.1 M sodium acetate trihydrate pH 4.2, and 0.1 M (NH4)2SO4 [Chang 2015]
Cloning in Saccharolobus solfataricus: expressed in Escherichia coli BL21(DE3) cells [Chang 2015]
Purification in Saccharolobus solfataricus: Ni-Sepharose column chromatography and Sephacryl S-200 gel filtration [Chang 2015]
Names used in Saccharolobus solfataricus: ARD1 (subunit of NatA) [Chang 2015]; NatA [Chang 2015]; SSO0209 (locus name) [Chang 2015]

Protein in Arabidopsis thaliana: studied in [Xu 2015]; NAA10 (Q9FKI4) [Lee 2018]; NAA15 (Q8VZM1), NAA10 (Q9FKI4) (auxiliary subunit NAA15, Q9FKI4i.e. catalytic subunit NAA10) [Gong 2024, Miklankova 2022]; NAA15 (Q8VZM1) (auxiliary subunit NAA15) [Song 2022]
Natural substrates and products in Arabidopsis thaliana: acetyl-CoA + an N-terminal-methionyl-[RPM1 protein] -> an N-terminal-Nalpha-acetyl-methionyl-[RPM1 protein] + CoA [Xu 2015]; acetyl-CoA + an N-terminal-methionyl-[SNC1 protein] -> an N-terminal-Nalpha-acetyl-methionyl-[SNC1 protein] + CoA (NatA specifically acetylates the first met of SNC1 protein) [Xu 2015]
Function in Arabidopsis thaliana: malfunction (the naa10 knockout mutant naa10-1 shows growth retardation in vegetative stage, abortion of embryogenesis, and drought-adapted root morphology, the mutation is lethal. A knockout of naa15 causes the same phenotype) [Lee 2018]; physiological function (in Arabidopsis thaliana, the UBA domain of Huntingtin yeast partner K (HYPK) is vital for stabilizing the NatA complex in an organ-specific manner. The N terminus of HYPK, including helix alpha1, is critical for promoting NatA activity on substrates starting with various amino acids. Deleting 42 amino acids inside the HYPK N terminus causes substantial destabilization of the plant proteome and higher tolerance toward drought stress) [Gong 2024]; physiological function (in Arabidopsis thaliana, stress-related ubiquitin-associated domain protein factor SUF1 interacts with the NatA subunit NAA15 and positively regulates NAA15. The SUF1 and NAA15 mutants are sensitive to heat stress. NatA substrate NSNC1 is stabilized in suf1 mutant plants during heat stress recovery) [Song 2022]; physiological function (Huntingtin yeast partner (HYPK) physically interacts with the ribosome-anchoring subunit of NatA and promotes Nalpha-terminal acetylation of diverse NatA substrates. Loss-of-HYPK mutants are remarkably resistant to drought stress and strongly resemble the phenotype of NatA-depleted plants. HYPK impairs plant metabolism and development, predominantly by regulating NatA activity) [Miklankova 2022]
Source tissue in Arabidopsis thaliana: leaf (HYPK stabilizes the core NatA specifically in the leaves of plants) [Gong 2024]
Variants in Arabidopsis thaliana: generation of mutant naa10-1 and of a naa15 mutant by T-DNA insertion-disrupting gene expression [Lee 2018]
Cloning in Arabidopsis thaliana: expressed in Escherichia coli Rosetta Star cells [Xu 2015]
Names used in Arabidopsis thaliana: MUSE6 (auxiliary subunit of NatA) [Xu 2015]; NAA10 (catalytic subunit of NatA) [Xu 2015]; NatA [Xu 2015]; AtNAA10 [Lee 2018]; N-alpha-acetyltransferase 10 [Lee 2018]; NAA10 [Lee 2018, Gong 2024, Miklankova 2022]; AA15 [Gong 2024, Song 2022, Miklankova 2022]; At1g80410 [Gong 2024, Song 2022, Miklankova 2022]; At5g13780 [Gong 2024, Miklankova 2022]

Protein in Trypanosoma cruzi: Tc00.1047053506227.230 (Q4DSU6), Tc00.1047053510301.80 (Q4D0P4) (an Esmeraldo-like catalytic NatA complex subunit ARD1/TcNaa10 and a non-Esmeraldo-like auxilliary NatA complex subunit Nat1/TcNaa15) [Ochaya 2019]
Function in Trypanosoma cruzi: Trypanosoma cruzi NatA protein complex consists of one catalytic subunit and one predicted auxiliary subunit. TcNatC (EC 2.3.1.256) and TcNatA complex subunits interact in vivo and in vitro [Ochaya 2019]; physiological function (TcNatC/TcNatA proteins carry out their function independently of each other as suggested in other organisms and they may have specific functions depending on the parasite life cycle stage. But the proteins may also have other functions independent of the NAT-activity as suggested in other species) [Ochaya 2019]
Localisation in Trypanosoma cruzi: cytoplasm (TcNaa15 and TcNaa10) [Ochaya 2019]; TcNaa15 and TcNaa10 both proteins show nuclear and cytoplasmic location. TcNatC and TcNatA proteins physically interact with each other and it is plausible that this interaction takes place in the cytoplasm as suggested by their possible ribosomal cosedimentation. Subcellular localization of subunits, overview [Ochaya 2019]; nucleus (TcNaa15 and TcNaa10) [Ochaya 2019]
Source tissue in Trypanosoma cruzi: amastigote [Ochaya 2019]; epimastigote [Ochaya 2019]; the subunits forming the NatA enzyme complex, TcNaa10/TcNaa15, are expressed in the three main life cycle stages of the parasite, form stable complexes in vivo, and partially cosediment with the ribosome in agreement with a cotranslational function. Expression analysis of TcNaa10/TcNaa15 in the parasite [Ochaya 2019]; trypomastigote [Ochaya 2019]
Subunits in Trypanosoma cruzi: dimer (the Trypanosoma cruzi Nat A protein complex consists of an Esmeraldo-like catalytic NatA complex subunit ARD1/TcNaa10 and a non-Esmeraldo-like auxilliary NatA complex subunit Nat1/TcNaa15) [Ochaya 2019]
Temperature optimum in Trypanosoma cruzi: 37 °C (assay at) [Ochaya 2019]
Cloning in Trypanosoma cruzi: genes TcNaa15 and TcNaa10, DNA and amino acid sequence determination, comparison, and analysis [Ochaya 2019]
Names used in Trypanosoma cruzi: ARD1 [Ochaya 2019]; NAA10 [Ochaya 2019]; NAA15 [Ochaya 2019]; NAT1 [Ochaya 2019]; NatA [Ochaya 2019]; TcNatA [Ochaya 2019]

Protein in Trypanosoma brucei: ARD1 (Q9NFL8) (catalytic subunit ARD1) [Ingram 2000]; ARD1 (Q9NFL8) [Lee 2018]
Natural substrates and products in Trypanosoma brucei: acetyl-CoA + an N-terminal-glycyl-[protein] -> an N-terminal-Nalpha-acetyl-glycyl-[protein] + CoA [Ingram 2000]; acetyl-CoA + an N-terminal-L-alanyl-[protein] -> an N-terminal-Nalpha-acetyl-L-alanyl-[protein] + CoA [Ingram 2000]; acetyl-CoA + an N-terminal-L-cysteinyl-[protein] -> an N-terminal-Nalpha-acetyl-L-cysteinyl-[protein] + CoA [Ingram 2000]; acetyl-CoA + an N-terminal-L-seryl-[protein] -> an N-terminal-Nalpha-acetyl-L-seryl-[protein] + CoA [Ingram 2000]; acetyl-CoA + an N-terminal-L-threonyl-[protein] -> an N-terminal-Nalpha-acetyl-L-threonyl-[protein] + CoA [Ingram 2000]; acetyl-CoA + an N-terminal-L-valyl-[protein] -> an N-terminal-Nalpha-acetyl-L-valyl-[protein] + CoA [Ingram 2000]
Function in Trypanosoma brucei: physiological function (ARD1 is essential for viability in mammalian and insect-stage Trypanosoma brucei cells) [Ingram 2000]; malfunction (the ARD1 null mutation leads to impaired growth in bloodstream-form cells and reduced differentiation to insect-stage cells) [Lee 2018]
Variants in Trypanosoma brucei: generation of an Ard1 null mutant by removal of the ARD1 coding region [Lee 2018]
Subunits in Trypanosoma brucei: x * 27500, subunit ARD1, calculated from amino acid sequence [Ingram 2000]
Molecular weight in Trypanosoma brucei: 27500 Da [Ingram 2000]
Names used in Trypanosoma brucei: ARD1 [Ingram 2000, Lee 2018]; ARD1-NAT1 Nalpha-acetyltransferase [Ingram 2000]; TbARD1 [Lee 2018]

Protein in Drosophila melanogaster: vnc (Q9VT75) [Wang 2010, Lee 2018]
Function in Drosophila melanogaster: malfunction (reduced enzyme levels result in pleiotropic oogenesis defects including abnormal cyst encapsulation, desynchronized cystocyte division, disrupted nurse cell chromosome dispersion, and abnormal chorion patterning. Loss of Ard1 affects cell survival/proliferation and is lethal for the animal) [Wang 2010]; malfunction (enzyme mutants show phenotypes with pleiotropic oogenesis, aberrant mitosis, egg chamber encapsulation defects, and nurse cell chromatin dispersion defects) [Lee 2018]
Variants in Drosophila melanogaster: generation of enzyme mutant by frame shift mutation causing a acetyltransferase-truncated enzymatic region, and of another mutant vnc by intron-insertion mutation [Lee 2018]
Subunits in Drosophila melanogaster: x * 22000, SDS-PAGE [Wang 2010]
Molecular weight in Drosophila melanogaster: 22000 Da (x * 22000, SDS-PAGE) [Wang 2010]
Names used in Drosophila melanogaster: ARD1 (catalytic subunit of an N-terminal acetyltransferase) [Wang 2010]; vnc [Wang 2010]; ARD1 [Lee 2018]

References:
[Polevoda 2003] Polevoda, B.; Sherman, F. Composition and function of the eukaryotic N-terminal acetyltransferase subunits (2003), Biochem. Biophys. Res. Commun., 308, 1-11.
[Gautschi 2003] Gautschi, M.; Just, S.; Mun, A.; Ross, S.; Rücknagel, P.; Dubaquie, Y.; Ehrenhofer-Murray, A.; Rospert, S. The yeast Nalpha-acetyltransferase NatA is quantitatively anchored to the ribosome and interacts with nascent polypeptides (2003), Mol. Cell. Biol., 23, 7403-7414.
[Geissenhoener 2004] Geissenhoener, A.; Weise, C.; Ehrenhofer-Murray, A.E. Dependence of ORC silencing function on NatA-mediated Na acetylation in Saccharomyces cerevisiae (2004), Mol. Cell. Biol., 24, 10300-10312.
[Pezza 2009] Pezza, J.A.; Langseth, S.X.; Raupp Yamamoto, R.; Doris, S.M.; Ulin, S.P.; Salomon, A.R.; Serio, T.R. The NatA acetyltransferase couples Sup35 prion complexes to the [PSI+] phenotype (2009), Mol. Biol. Cell, 20, 1068-1080.
[Perrot 2008] Perrot, M.; Massoni, A.; Boucherie, H. Sequence requirements for Nalpha-terminal acetylation of yeast proteins by NatA (2008), Yeast, 25, 513-527.
[Wang 2010] Wang, Y.; Mijares, M.; Gall, M.; Turan, T.; Javier, A.; Bornemann, D.; Manage, K.; Warrior, R. Drosophila variable nurse cells encodes arrest defective 1 (ARD1), the catalytic subunit of the major N-terminal acetyltransferase complex (2010), Dev. Dyn., 239, 2813-2827.
[Chang 2015] Chang, Y.Y.; Hsu, C.H. Structural basis for substrate-specific acetylation of Nalpha-acetyltransferase Ard1 from Sulfolobus solfataricus (2015), Sci. Rep., 5, 8673.
[Ree 2015] Ree, R.; Myklebust, L.; Thiel, P.; Foyn, H.; Fladmark, K.; Arnesen, T. The N-terminal acetyltransferase Naa10 is essential for zebrafish development (2015), Biosci. Rep., 35, e00249.
[Eiyama 2015] Eiyama, A.; Okamoto, K. Protein N-terminal acetylation by the NatA complex is critical for selective mitochondrial degradation (2015), J. Biol. Chem., 290, 25034-25044.
[Wan 2013] Wan, K.; Tsuchihashi, K.; Kanda, K.; Shimoji, K.; Mizuta, K. Nalpha-acetyltransferase NatA is involved in ribosome synthesis in Saccharomyces cerevisiae (2013), Biosci. Biotechnol. Biochem., 77, 631-638.
[Park 1992] Park, E.C.; Szostak, J.W. ARD1 and NAT1 proteins form a complex that has N-terminal acetyltransferase activity (1992), EMBO J., 11, 2087-2093.
[Mullen 1989] Mullen, J.R.; Kayne, P.S.; Moerschell, R.P.; Tsunasawa, S.; Gribskov, M.; Colavito-Shepanski, M.; Grunstein, M.; Sherman, F.; Sternglanz, R. Identification and characterization of genes and mutants for an N-terminal acetyltransferase from yeast (1989), EMBO J., 8, 2067-2075.
[Ingram 2000] Ingram, A.K.; Cross, G.A.; Horn, D. Genetic manipulation indicates that ARD1 is an essential Nalpha-acetyltransferase in Trypanosoma brucei (2000), Mol. Biochem. Parasitol., 111, 309-317.
[Xu 2015] Xu, F.; Huang, Y.; Li, L.; Gannon, P.; Linster, E.; Huber, M.; Kapos, P.; Bienvenut, W.; Polevoda, B.; Meinnel, T.; Hell, R.; Giglione, C.; Zhang, Y.; Wirtz, M.; Chen, S.; Li, X. Two N-terminal acetyltransferases antagonistically regulate the stability of a nod-like receptor in Arabidopsis (2015), Plant Cell, 27, 1547-1562.
[Hou 2019] Hou, M.; Zhuang, J.; Fan, S.; Wang, H.; Guo, C.; Yao, H.; Lin, D.; Liao, X. Biophysical and functional characterizations of recombinant RimI acetyltransferase from Mycobacterium tuberculosis (2019), Acta Biochim. Biophys. Sin. (Shanghai), 51, 960-968 .
[Lee 2018] Lee, M.N.; Kweon, H.Y.; Oh, G.T. N-alpha-acetyltransferase 10 (NAA10) in development the role of NAA10 (2018), Exp. Mol. Med., 50, 1-11 .
[Ochaya 2019] Ochaya, S.; Franzen, O.; Buhwa, D.A.; Foyn, H.; Butler, C.E.; Stove, S.I.; Tyler, K.M.; Arnesen, T.; Matovu, E.; Aslund, L.; Andersson, B. Characterization of evolutionarily conserved Trypanosoma cruzi NatC and NatA-N-terminal acetyltransferase complexes (2019), J. Parasitol. Res., 2019, 6594212 .
[Pathak 2016] Pathak, D.; Bhat, A.; Sapehia, V.; Rai, J.; Rao, A. Biochemical evidence for relaxed substrate specificity of Nalpha-acetyltransferase (Rv3420c/rimI) of Mycobacterium tuberculosis (2016), Sci. Rep., 6, 28892 .
[Lyon 2019] Lyon, G. From molecular understanding to organismal biology of N-terminal acetyltransferases (2019), Structure, 27, 1053-1055 .
[Gong 2024] Gong, X.; Boyer, J.B.; Gierlich, S.; Pozoga, M.; Weidenhausen, J.; Sinning, I.; Meinnel, T.; Giglione, C.; Wang, Y.; Hell, R.; Wirtz, M. HYPK controls stability and catalytic activity of the N-terminal acetyltransferase A in Arabidopsis thaliana (2024), Cell Rep., 43, 113768.
[Song 2022] Song, Z.T.; Chen, X.J.; Luo, L.; Yu, F.; Liu, J.X.; Han, J.J. UBA domain protein SUF1 interacts with NatA-complex subunit NAA15 to regulate thermotolerance in Arabidopsis (2022), J. Integr. Plant Biol., 64, 1297-1302.
[Guzman 2023] Guzman, U.H.; Aksnes, H.; Ree, R.; Krogh, N.; Jakobsson, M.E.; Jensen, L.J.; Arnesen, T.; Olsen, J.V. Loss of N-terminal acetyltransferase A activity induces thermally unstable ribosomal proteins and increases their turnover in Saccharomyces cerevisiae (2023), Nat. Commun., 14, 4517.
[Miklankova 2022] Miklankova, P.; Linster, E.; Boyer, J.B.; Weidenhausen, J.; Mueller, J.; Armbruster, L.; Lapouge, K.; De La Torre, C.; Bienvenut, W.; Sticht, C.; Mann, M.; Meinnel, T.; Sinning, I.; Giglione, C.; Hell, R.; Wirtz, M. HYPK promotes the activity of the Nalpha-acetyltransferase A complex to determine proteostasis of nonAc-X2/N-degron-containing proteins (2022), Sci. Adv., 8, eabn6153.